PSMD13 (proteasome (prosome, macropain) 26S subunit, non-ATPase, 13)
Signalling relations curated in SPIKE. Organism: Homo sapiens.

Member of: 26S proteosome (complex)
Interacts with: NFKB2 (Y2H) [PMID 14743216, 17145710]; PSMD6 (Y2H) [PMID 17145710, 17353931]; PSMC6 (IP) [PMID 17353931]; TNIK (Y2H) [PMID 17145710]; SLC25A22 (IP) [PMID 17353931]; PSMA7 (IP) [PMID 17353931]; CSH1 (Y2H) [PMID 17145710]; MTHFD2 (IP) [PMID 17353931]; TRAF6 (Y2H) [PMID 14743216, 17145710]; PSMC5 (IP) [PMID 17353931]; PSMC4 (Y2H) [PMID 17145710, 17353931]; PSMA3 (IP) [PMID 17353931]; PAK2 (Y2H) [PMID 17145710]; PSMD11 (IP) [PMID 17353931]; PSMD1 (IP) [PMID 17353931]; EIF1B (Y2H) [PMID 17145710]; PSMA1 (IP) [PMID 17353931]; PSMC2 (IP) [PMID 17353931]; PSMA6 (IP) [PMID 17353931]; VHL (Y2H) [PMID 17145710, 17353931]; MCC (Y2H) [PMID 17145710]; PSMC1 (IP) [PMID 17353931]; FES (IP) [PMID 17353931]; PSMC3 (IP) [PMID 17353931]; IKBKG (Y2H) [PMID 14743216, 17145710]
Interacts with: HLA-B (Y2H) [PMID 17145710]; PSMD14 (IP) [PMID 17353931]; CRB1 (IP) [PMID 17353931]; PSMD12 (IP) [PMID 17353931]; PSMD2 (IP) [PMID 17353931]; PSMD3 (IP) [PMID 17353931]; PSMD4 (IP) [PMID 16990800, 17353931]; PSMD8 (IP) [PMID 17353931]; PSMD7 (IP) [PMID 17353931]